DLX3
Organism: Homo sapiens
Identifier: O60479
Protein name: Homeobox protein DLX-3

Regulation collected from pathway and interaction resources:
1. PRKACA (cAMP-dependent protein kinase catalytic subunit alpha) acts on DLX3 [PhosphoSite, iPTMnet; PMID 24924519]
2. PRKCA (Protein kinase C alpha type) activates (majority of sources) or inhibits DLX3 [HPRD, HPRD-phos, PhosphoPoint, PhosphoSite, SIGNOR, Wang, iPTMnet; PMID 11343707]
3. SMAD1 (SMAD family member 1) induces transcription of DLX3 [GEREDB, TFactS; PMID 11788714]
4. SMAD4 (SMAD family member 4) induces transcription of DLX3 [GEREDB, TFactS; PMID 11788714]
5. SMAD5 (SMAD family member 5) induces transcription of DLX3 [ExTRI, NTNU.Curated; PMID 24647893]
6. Phosphorylation at Ser10 by PRKACA [PhosphoSite]
7. Phosphorylation at Thr134 by PRKCA [HPRD, KEA, SIGNOR; PMID 11343707]
8. Phosphorylation at Ser137 by PRKCA [HPRD, KEA; PMID 11343707]
9. Phosphorylation at Ser138 by PRKCA [HPRD, KEA, SIGNOR; PMID 11343707]
10. Phosphorylation at Ser182 by PRKCA [HPRD, KEA; PMID 11343707]

Intercellular roles and location: intracellular